Macrophage: TNF alpha
Organism: Homo sapiens
SIGNOR pathway: SIGNOR-MacroTNFA

Tumor necrosis factor alpha is a cytokine involved in inflammation processes. It binds to its receptors (TNFR1, TNFR2) resulting in the trimerization of TNFR1 or TNFR2. Upon binding of the ligand, TNFR mediates the association of TRADD or TRAF2, which in turn recruit signal transducers. TNFR1 signaling induces the activation of NF-kappa B pathway and the MAPK cascade controlled genes.

Causal relations, from stimulus to outcome:
- NfKb-p65/p50 (complex: NFKB1, RELA) up-regulates Inflammation (phenotype) (indirect).
  Evidence (PMID 25309941): Following GSK3β activation, NF-κB is translocated from the cytoplasm to the nucleus and binds transcriptional sites with CBP leading to an increase in the transcription of pro-inflammatory cytokines (IL-1β, TNF-α, and IL-6).
  Evidence (PMID 24168260; Homo sapiens): NF-κB, which can be activated by mitogen-activated protein kinases (MAPKs) (12), is responsible for the transcription of inflammatory factors and profibrotic cytokines, which promote an inflammatory response and fibrosis
  Evidence (PMID 20457564; Homo sapiens): The nuclear factor NF-kappaB pathway has long been considered a prototypical proinflammatory signaling pathway, largely based on the role of NF-kappaB in the expression of proinflammatory genes including cytokines, chemokines, and adhesion molecules.
- NfKb-p65/p50 (complex) increases the expression of CCL2 by transcriptional regulation (indirect).
  Evidence (PMID 20219869; Homo sapiens, skeletal muscle): Once in the nucleus, NF-kB can induce the transcription of iNOS, TNF-alpha, and IL-1, which may then promote further NF-kB activation, as well as elevate the expression of other inflammatory mediators such as CCL2 and IL-6.
- NfKb-p65/p50 (complex) up-regulates M1_polarization (phenotype) (indirect).
  Evidence (PMID 30060484; Homo sapiens): The bacterial endotoxin LPS is a known agonist of TLR2 that activates the expression of proinflammatory cytokines and the phosphorylation of MAPKs and NFκB [49]. In addition, the activation of the MAPK and NFκB signaling cascades drive inflammation and macrophage polarization.
- NfKb-p65/p50 (complex) increases the expression of TNF by transcriptional regulation (indirect).
  Evidence (PMID 20219869; Homo sapiens, skeletal muscle): Once in the nucleus, NF-kB can induce the transcription of iNOS, TNF-alpha, and IL-1, which may then promote further NF-kB activation, as well as elevate the expression of other inflammatory mediators such as CCL2 and IL-6.
- NfKb-p65/p50 (complex) up-regulates CCL2 by transcriptional regulation (indirect).
  Evidence (PMID 20086235; Homo sapiens, macrophage): Both NF-κBs bind to a conserved DNA motif (80) that is found in numerous IL-1–responsive genes, in particular the ones encoding IκBα (81), IL-6 (82), IL-8 (18, 83,84), monocyte chemoattractant protein 1 (MCP1) (28), and cyclooxygenase 2 (COX2)
- TNF (Tumor necrosis factor) up-regulates the activity of NfKb-p65/p50 (complex) (indirect).
  Evidence (PMID 8530143; Homo sapiens): Data from our laboratory demonstrate that the TNF signal transduction pathway-mediating NF-kappa B activation involves two phospholipases, a phosphatidylcholine-specific phospholipase C (PC-PLC) and an endosomal acidic sphingomyelinase (aSMase). The aSMase activation by TNF is secondary to the generation of 1,2-diacylglycerol (DAG) produced by a TNF-responsive PC-PLC. SMase and its product ceramide induce degradation of the NF-kappa B inhibitor I kappa B as well as NF-kappa B activation.
- TNF up-regulates Inflammation (phenotype) (indirect).
  Evidence (PMID 18231581; Homo sapiens): Induction and over-production of proinflammatory cytokines and chemokines, such as IL-6, IL-8, TNF-a and INF-c, were considered to be main mediators in the pathogenesis of SARS
- TNF up-regulates the activity of Inflammation (phenotype) (indirect).
  Evidence (PMID 23685857; Homo sapiens): Tumor necrosis factor α (TNF-α, also known as cachectin) is a strong pro-inflammatory cytokine which plays an important role in the immune system during inflammation, cell proliferation, differentiation and apoptosis
- TNF up-regulates the activity of TNFRSF1A by binding.
  Evidence (PMID 17151142; Homo sapiens): TNF-α has two distinct plasma membrane receptors known as p55 and p75. These data indicate that myogenic activation of p38 requires TNF-alpha receptor-mediated signaling
  Evidence (PMID 14732063; Homo sapiens): Tumour necrosis factor (TNF) exerts two main effects: a beneficial one as an anti-infection, anti-tumour cytokine, and a detrimental one in the systemic inflammatory response syndrome (SIRS). Two receptors (TNF-R) mediate these effects. two distinct types of TNF-Rs have been identified and molecularly cloned: TNF-R55 (also referred to as TNFR1, p55 or CD120a) and TNF-R75 (also called TNFR2, p75 or CD120b)
  Evidence (PMID 21133840; Homo sapiens): TNF alpha and IFN gamma exhibit a cross-talk at the level of TNFR1 to induce activation of macrophages
  Evidence (PMID 23070005; Homo sapiens): For TNFR1, the cytokine TNFα binds to the receptor and triggers its trimerization, which leads to the assembly of the receptor complex and initiation of signaling.
  Evidence (PMID 10634209; Homo sapiens): TNF-induced apoptosis is mediated primarily through the activation of type I receptors
  Evidence (PMID 11502070; Homo sapiens): Binding of tnf to the extracellular domain of tnfrsf1a leads to homotrimerization.
- CCL2 (C-C motif chemokine 2) up-regulates Inflammation (phenotype) (indirect).
  Evidence (PMID 32446778; Homo sapiens): In this scenario,the release by immune effector cells of large amounts of pro-in-flammatory cytokines (IFNα, IFNγ, IL-1β, IL-6, IL-12, IL-18, IL-33,TNFα, TGFβ) and chemokines (CXCL10, CXCL8, CXCL9, CCL2, CCL3,CCL5) precipitates and sustains the aberrant systemic inflammatory response.
- M1_polarization (phenotype) up-regulates TNF (indirect).
  Evidence (PMID 32454942; Homo sapiens, macrophage): Macrophages and microglia show a high plasticity and have been arbitrarily classified into "M1" (proinflammatory) and "M2" (prorepair, anti-inflammatory) phenotypes depending on their activation state, although it is now widely accepted that this classification is hugely oversimplified, particularly for microglia, and only partially reflects the real situation. According to the M1/M2 model, M1 polarized cells are characterized by the release of proinflammatory mediators, such as TNF, IL-1β, and IFNγ
- TNFRSF1A (Tumor necrosis factor receptor superfamily member 1A) up-regulates the activity of TRADD by binding.
  Evidence (PMID 11502070; Homo sapiens): The death domain of tnfrsf1a provides a novel molecular interface that interacts specifically with the death domain of tradd.
  Evidence (PMID 7758105; Homo sapiens, HEK-293 cell): We have identified a novel 34 kda protein, designated tradd, that specifically interacts with an intracellular domain of tnfr1 tradd interacts with the death domain of tnfrsf1a to initiate distinct signaling cascades for two of the most important biological activities of tnf, nf-kb activation and programmed cell death tradd, a novel protein that specifically interacts with the death domain of tnfr1 and activates signaling pathways for both of these activities when overexpressed.
  Evidence (PMID 21232017; Mus musculus, MEF cell, macrophage): TRADD and RIP1 contain a C‐terminal death domain which mediates binding to the death domain of TNFR1. Upon association with ligated TNFR1, TRADD further recruits the adapter protein TRAF2 via its N‐terminal TRAF‐binding domain
- TNFRSF1A up-regulates TRAF2.
  Evidence (PMID 10795740; Homo sapiens): We found that TNF-R1-mediated IKK activation requires both RIP and TRAF2 proteins. Although TRAF2 or RIP can be independently recruited to the TNF-R1 complex, neither one of them alone is capable of transducing the TNF signal that leads to IKK activation
- TNFRSF1A destabilizes NFKBIA (indirect).
  Evidence (PMID 21232017; Mus musculus, MEF cell, macrophage): Tnfr1-induced phosforylation and degradarionn of ikb are almost completely abolished in tradd-deficient mefs,these hallmarks of classical nf-kn signaling are only attenuated in tradd-deficient macrophage.
- NFKBIA (NF-kappa-B inhibitor alpha) down-regulates the activity of NfKb-p65/p50 (complex) by binding.
  Evidence (PMID 9914500; Homo sapiens): In nonstimulated cells, nf-kappab is present in the cytosol where it is complexed to its inhibitor ikappab however, we found that only one of the activities, namely the ikk1/2 complex, exists as a pre-assembled kinase-substrate complex in which the ikks are directly or indirectly associated with several nf-kappab-related and ikappab-related proteins: rela, relb, crel, p100, p105, ikappa balpha, ikappa bbeta and ikappa bepsilon.
  Evidence (PMID 1340770; Homo sapiens): Nf-kappa b is an inducible transcription factor comprised of a 50-kd (p50) and a 65-kd (p65) subunit. Induction of nf-kappa b activity, which is a critical event in many signal transduction pathways, involves release from a cytoplasmic inhibitory protein, i kappa b, followed by translocation of the active transcription factor complex into the nucleus. we demonstrate by in vitro and in vivo methods that the recently cloned i kappa b/mad-3 interacts with both the p50 and p65 subunits of nf-kappa b
- TRAF2 (TNF receptor-associated factor 2) up-regulates the activity of RIPK1 by binding.
  Evidence (PMID 21232017; Mus musculus, MEF cell, macrophage): Rip1 is known to directly interact with traf2
- TRAF2 up-regulates the activity of RIPK1 by ubiquitination at Lys377 (NEPSLQSkLQDEANY).
  Evidence (PMID 15175328; Mus musculus, MEF cell): Taken together, these data suggest that Traf2 may be the E3 ubiquitin ligase that initiates TNF-α signaling, potentially by ubiquitinating Rip1. In the absence of Traf2, TNF-alpha-induced ubiquitination of Rip1 is impaired, suggesting that Traf2 may be the E3 ubiquitin ligase responsible for the TNF-alpha-dependent, ubiquitination of Rip1. Finally, recruitment of the ubiquitinated Tak1 complex is dependent on the presence of Rip1, suggesting that Rip1 ubiquitination rather than its phosphorylation is critical in signaling.
  Evidence (PMID 18621737; Homo sapiens): Following binding to tradd, traf2 was thought to mediate non-degradative lys-63-linked polyubiquitination of rip1 via its ring e3 ligase domain. Rip1 is known to directly interact with traf2.
  Evidence (PMID 21232017; Mus musculus, MEF cell, macrophage): Following binding to tradd, traf2 was thought to mediate non-degradative lys-63-linked polyubiquitination of rip1 via its ring e3 ligase domain. Rip1 is known to directly interact with traf2.
  Evidence (PMID 9712898; Homo sapiens): Following binding to tradd, traf2 was thought to mediate non-degradative lys-63-linked polyubiquitination of rip1 via its ring e3 ligase domain. Rip1 is known to directly interact with traf2.
  Evidence (PMID 8702708; Homo sapiens, HEK-293 cell): Following binding to tradd, traf2 was thought to mediate non-degradative lys-63-linked polyubiquitination of rip1 via its ring e3 ligase domain. Rip1 is known to directly interact with traf2.
- TRAF2 up-regulates the activity of MAP3K7 by ubiquitination at Lys158 (ALIHRDLkPPNLLLV).
  Evidence (PMID 20038579; Homo sapiens, HEK-293 cell): Tumor necrosis factor receptor-associated factors 2 and 6 (traf2 and -6) act as the ubiquitin e3 ligases to mediate lys63-linked tak1 polyubiquitination at the lys158 residue in vivo and in vitro. Lys(63)-linked TAK1 polyubiquitination at the Lys(158) residue is required for TAK1-mediated IKK complex recruitment.
- TRAF2 up-regulates RIPK1.
  Evidence (PMID 10795740; Homo sapiens): We found that TNF-R1-mediated IKK activation requires both RIP and TRAF2 proteins. Although TRAF2 or RIP can be independently recruited to the TNF-R1 complex, neither one of them alone is capable of transducing the TNF signal that leads to IKK activation
- TRADD (Tumor necrosis factor receptor type 1-associated DEATH domain protein) up-regulates the activity of TRAF2 by binding.
  Evidence (PMID 27383048; Homo sapiens, HEK-293 cell): Upon stimulation with TNFα, TNFR1 recruits TRADD, which provides a scaffold for the assembly of complex I at the plasma membrane by binding with RIP1, TRAF2 and cIAP.
  Evidence (PMID 14585074; Mus musculus): Tradd mediates recruitment of the traf2 adaptor protein
  Evidence (PMID 18621737; Mus musculus, fibrosarcoma cell): The high affinity of the tradd-traf2 interaction is required for efficient suppression of apoptosis upon stimulation of the tumor necrosis factor receptor1 (tnfr1), tnf-receptor-associated death domain (tradd) provides a scaffold for the assembly of complex i at the plasma membrane by binding receptor interacting protein 1 (rip1), tnfreceptor- associated factor 2 ,traf2 these results provide evidence that tradd can serve as an adaptor protein and recruit traf1, traf2, or both to tnfrsf1a. The demonstration that tradd interacts with traf2 and fadd, and can recruit both to tnfrsf1a, suggested that traf2 and fadd may be involved in tnfrsf1a tradd-mediated signaling. That these interactions define two distinct signaling pathways emanating from tradd (figure 9) is supported by the ability of traf2 and fadd to activate nf-kb and induce apoptosis, respectively.
- TRADD up-regulates the activity of RIPK1 by binding.
  Evidence (PMID 8612133; Homo sapiens): We show that tradd interacts strongly with rip;rip is a serinethreonine kinase that is recruited by tradd to tnfr1 in a tnf-dependent process.
- MAP3K7 (Mitogen-activated protein kinase kinase kinase 7) up-regulates the activity of NfKb-p65/p50 (complex) (indirect).
  Evidence (PMID 9480845; Homo sapiens): Overexpression of tak1 together with its activator protein, tak1 binding protein 1 (tab1), induced the nuclear translocation of nf-kappa b p50/p65 heterodimer accompanied by the degradation of i kappa b alpha and i kappa b beta, and the expression of kappa b-dependent reporter gene...[]...These Results suggest that tak1 induces nf-kappa b activation through a novel nik-independent signaling pathway
- MAP3K7 destabilizes NFKBIA (indirect).
  Evidence (PMID 9480845; Homo sapiens, HeLa cell): Overexpression of tak1 together with its activator protein, tak1 binding protein 1 (tab1), induced the nuclear translocation of nf-kappa b p50/p65 heterodimer accompanied by the degradation of i kappa b alpha and i kappa b beta, and the expression of kappa b-dependent reporter gene.
- MAP3K7 up-regulates the activity of MAP3K7 by phosphorylation at Ser192 (HMTNNKGsAAWMAPE), Thr178 (LKICDFGtACDIQTH), Thr184 (GTACDIQtHMTNNKG), Thr187 (CDIQTHMtNNKGSAA).
  Evidence (PMID 10702308; Homo sapiens): A mutant of TAK1 that lacks kinase activity is not phosphorylated either following IL-1 treatment or when coexpressed with TAB1, indicating that TAK1 phosphorylation is due to autophosphorylation. Furthermore, mutation to alanine of a conserved serine residue (Ser-192) in the activation loop between kinase domains VII and VIII abolishes both phosphorylation and activation of TAK1. These results suggest that IL-1 and ectopic expression of TAB1 both activate TAK1 via autophosphorylation of Ser-192.
  Evidence (PMID 20538596; in vitro): Analyses of phosphorylation site mutants of the activation segment indicate that autophosphorylation of Ser-192 precedes TAB1 phosphorylation and is followed by sequential phosphorylation of Thr-178, Thr-187, and finally Thr-184. Finally, we present a model for the chronological order of events governing TAB1-induced TAK1 autoactivation.
- MAP3K7 up-regulates the activity of IKK-complex (complex) by phosphorylation.
  Evidence (PMID 21232017; Homo sapiens): Tak1 become activated and then phosphorilates and activates ikk2 whic in turn now phosphorylates ikba, marking it for k48-ubiquitination and proteasomal degradation.
  Evidence (PMID 21133840; Homo sapiens): RIP-1 recruitment of MEKK-3 and transforming growth factor-beta (TGFbeta)-activated kinase (TAK1) subsequently activates the IKK (inhibitor of κB kinase) complex
- MAP3K7 up-regulates IKK-complex (complex) by phosphorylation.
  Evidence (PMID 11460167; Homo sapiens): Tak1 kinase complex phosphorylates and activates ikk in a manner that depends on traf6 and ubc13-uev1a
- RIPK1 (Receptor-interacting serine/threonine-protein kinase 1) up-regulates the activity of MAP3K7 by binding.
  Evidence (PMID 21133840; Homo sapiens): RIP-1 recruitment of MEKK-3 and transforming growth factor-beta (TGFbeta)-activated kinase (TAK1) subsequently activates the IKK (inhibitor of κB kinase) complex
- RIPK1 up-regulates the activity of RIPK1 by phosphorylation at Ser161 (IADLGLAsFKMWSKL), Ser20 (KSSDFLEsAELDSGG), Ser14 (LNVIKMKsSDFLESA), Ser15 (NVIKMKSsDFLESAE), Ser166 (LASFKMWsKLNNEEH).
  Evidence (PMID 18408713; in vitro): These data suggest that Ser14/15, Ser20, Ser161 and Ser166 represent autophosphorylation sites in vitro, detected in the RIP1 kinase assay (Fig. 1)
- RIPK1 up-regulates the activity of IKK-complex (complex) by binding.
  Evidence (PMID 10795740; Mus musculus, fibroblast): We found that TNF-R1-mediated IKK activation requires both RIP and TRAF2 proteins. Although TRAF2 or RIP can be independently recruited to the TNF-R1 complex, neither one of them alone is capable of transducing the TNF signal that leads to IKK activation
- IKK-complex (complex: IKBKB, CHUK, IKBKG) up-regulates NfKb-p65/p50 (complex) by phosphorylation.
  Evidence (PMID 15489227; Homo sapiens): Chromatographic fractionation of cell extracts allowed the identification of two distinct enzymatic activities phosphorylating ser-536. Peak 1 represents an unknown kinase, whereas peak 2 contained ikkalpha, ikkbeta, ikkepsilon, and tbk1. collectively, our results provide evidence for at least five kinases that converge on ser-536 of p65 and a novel function for this phosphorylation site in the recruitment of components of the basal transcriptional machinery to the interleukin-8 promoter.
  Evidence (PMID 19609947; Homo sapiens, HEK-293 cell): Our data suggest that the stimulation of nfkb by akt is dependent on the phosphorylation of p65 at s534, mediated by ikk (ikb kinase) alfa and beta.
- IKK-complex (complex) down-regulates NFKBIA by phosphorylation at Ser32 (LLDDRHDsGLDSMKD), Ser36 (RHDSGLDsMKDEEYE).
  Evidence (PMID 9346241; Homo sapiens): We described the purification of a 900 kda protein kinase complex, the ikb kinase (ikk), that phosphorylates ikbalfa and ikbbeta at the sites that mediate their ubiquitination and degradation
  Evidence (PMID 21232017; Homo sapiens): Tak1 become activated and then phosphorilates and activates ikk2 which in turn now phosphorylates ikba, marking it for k48-ubiquitination and proteasomal degradation
- IKK-complex (complex) destabilizes NFKBIA by phosphorylation at Ser36 (RHDSGLDsMKDEEYE).
  Evidence (PMID 9346241; Homo sapiens, HeLa cell): We described the purification of a 900 kda protein kinase complex, the ikb kinase (ikk), that phosphorylates ikbalfa and ikbbeta at the sites that mediate their ubiquitination and degradation
- IKK-complex (complex) down-regulates IKK-complex (complex) by phosphorylation.
  Evidence (PMID 10195894; Homo sapiens): Once activated, ikkbeta autophosphorylated at a carboxyl-terminal serine cluster. Such phosphorylation decreased ikk activity and may prevent prolonged activation of the inflammatory response

Genes: CCL2, CHUK, IKBKB, IKBKG, MAP3K7, NFKB1, NFKBIA, RELA, RIPK1, TNF, TNFRSF1A, TRADD, TRAF2